Organism: Macrococcus caseolyticus JCSC5402
Source: RegPrecise 3
Regulator type: RNA regulatory element
Size: 2 genes in 1 operons
Method: comparative genomics reconstruction; positions are relative to the first gene's start codon

Regulated operons:
Operon rplJ-rplL
  Element: ATTTGTATTTTATAA... at -164 (score 74.3)
  rplJ (MCCL_1869): LSU ribosomal protein L10p (P0)
  rplL (MCCL_1868): LSU ribosomal protein L7/L12 (P1/P2)

Regulon: L10_leader regulon
Biological process: Ribosome biogenesis
Regulator family: RF00557
Regulog: L10_leader - Staphylococcaceae
